Equation: a 6-(alpha-D-glucosaminyl)-1-(1,2-diacyl-sn-glycero-3-phospho)-1D-myo-inositol = 6-(alpha-D-glucosaminyl)-1D-myo-inositol 1,2-cyclic phosphate + a 1,2-diacyl-sn-glycerol
Left side:
- a 6-(alpha-D-glucosaminyl)-1-(1,2-diacyl-sn-glycero-3-phospho)-1D-myo-inositol [6-(α-D-glucosaminyl)-1-phosphatidyl-1D-myo-inositol zwitterion]: CHEBI:57997; formula C17H28NO17PR2, charge 0; SMILES *C(=O)OC[C@H](COP(=O)([O-])O[C@@H]1[C@H](O)[C@H](O)[C@@H](O)[C@H](O)[C@H]1O[C@H]1O[C@H](CO)[C@@H](O)[C@H](O)[C@H]1[NH3+])OC(*)=O
Right side:
- 6-(alpha-D-glucosaminyl)-1D-myo-inositol 1,2-cyclic phosphate [6-(α-D-glucosaminyl)-1D-myo-inositol 1,2-cyclic phosphate zwitterion]: CHEBI:58891; formula C12H22NO12P, charge 0; SMILES [NH3+][C@H]1[C@@H](O[C@@H]2[C@@H](O)[C@H](O)[C@@H](O)[C@H]3OP(=O)([O-])O[C@H]32)O[C@H](CO)[C@@H](O)[C@@H]1O
- a 1,2-diacyl-sn-glycerol [1,2-diacyl-sn-glycerol]: CHEBI:17815; formula C5H6O5R2, charge 0; SMILES [1*]C(=O)OC[C@H](CO)OC([2*])=O
Reaction SMILES (left to right): *C(=O)OC[C@]([H])(COP(=O)([O-])O[C@@H]1[C@H](O)[C@H](O)[C@@H](O)[C@H](O)[C@H]1O[C@H]1O[C@H](CO)[C@@H](O)[C@H](O)[C@H]1[NH3+])OC(*)=O>>[NH3+][C@H]1[C@@H](O[C@@H]2[C@@H](O)[C@H](O)[C@@H](O)[C@H]3OP(=O)([O-])O[C@H]32)O[C@H](CO)[C@@H](O)[C@@H]1O.[1*]C(=O)OC[C@H](CO)OC([2*])=O
Status: approved, chemically balanced.

Enzymes curated in Swiss-Prot (2 proteins, 2 organisms):
- Trypanosoma brucei brucei: (P09194)
- Trypanosoma cruzi: (O15886)

Literature: PMID:10764777, PMID:3759991, PMID:9476790

Enzyme classification: EC 4.6.1.14, glycosylphosphatidylinositol diacylglycerol-lyase
Gene Ontology function: GO:0047396 glycosylphosphatidylinositol diacylglycerol-lyase activity
Cross-references: MetaCyc 3.1.4.47-RXN; KEGG R07635
Rhea entry RHEA:14333.
